A pathway in Solanum lycopersicum.

Steps of the pathway (the order is not curated; it follows the arrows of the diagram):
1. Oligogalacturonic Acids -> Receptor
2. Receptor -> G Protein
3. G Protein -> phospholipase C
4. phospholipase C -> Kinases
5. Kinases -> (Gp91 (Wfi1), p22(phox), p47, P67)
6. V. dahliae -> phospholipase A
7. phospholipase A => Kinases
8. Physical pressure or Osmotic Stress -> Mechanosensor
9. Mechanosensor -> Kinases
10. AvrPto -> Pto
11. Pto -> Pti1
12. Pti1 -> Kinases
13. Fenthion -> Fen
14. Fen -> Kinases
15. NADPH => NADP+ (catalysed by p47)
16. Oxygen => Superoxide (catalysed by Gp91 (Wfi1))
17. Superoxide -> Hydrogen peroxide

Gene products (5): Wfi1, Pto, Pti1, fen, avrP

Small molecules: Oxygen, Superoxide, Hydrogen peroxide, NADPH, NADP+, Fenthion

This is the pathway: Pto kinase mediated signaling pathway leading to the oxidative burst in tomato
Solanum lycopersicum pathway, WikiPathways WP2633
Classified as: signaling pathway

Hypothetical model showing the integration of the Pto kinase with other known signaling intermediates in the oxidative burst signal transduction pathways. See text for details and references. Plase A, phospholipase A; Plase C, phospholipase C; oxidase subunits include p47, p67, gp91, and p22.

Literature for components:
- Oxygen: PMID 12231814
- Superoxide: PMID 12231814
- Hydrogen peroxide: PMID 12231814
- Gp91 (Wfi1): PMID 9653128, 8600979
- p22(phox): PMID 18158642, 8600979
- p47: PMID 8600979
- P67: PMID 8600979
- Pto: PMID 7902614
- Pti1: PMID 8521516
- Fen: PMID 7827490
- AvrPto: PMID 7902614, 8313464, 7753781
- G Protein: PMID 1400332
- Fenthion: PMID 7902614
References:
- Chandra S et al. (1996) The Pto kinase mediates a signaling pathway leading to the oxidative burst in tomato. Proc Natl Acad Sci U S A. PMID 11038525
- Dwyer SC et al. (1996) Plant and human neutrophil oxidative burst complexes contain immunologically related proteins. Biochim Biophys Acta. PMID 8600979
- Blumenkrantz N et al. (1973) New method for quantitative determination of uronic acids. Anal Biochem. PMID 4269305
- Legendre L et al. (1993) Characterization of the Oligogalacturonide-Induced Oxidative Burst in Cultured Soybean (Glycine max) Cells. Plant Physiol. PMID 12231814
- Yu L et al. (1998) Gp91(phox) is the heme binding subunit of the superoxide-generating NADPH oxidase. Proc Natl Acad Sci U S A. PMID 9653128
- Manea A et al. (2007) Regulation of NADPH oxidase subunit p22(phox) by NF-kB in human aortic smooth muscle cells. Arch Physiol Biochem. PMID 18158642
- Martin GB et al. (1993) Map-based cloning of a protein kinase gene conferring disease resistance in tomato. Science. PMID 7902614
- Zhou J et al. (1995) The tomato gene Pti1 encodes a serine/threonine kinase that is phosphorylated by Pto and is involved in the hypersensitive response. Cell. PMID 8521516
- Martin GB et al. (1994) A member of the tomato Pto gene family confers sensitivity to fenthion resulting in rapid cell death. Plant Cell. PMID 7827490
- Lamb CJ (1994) Plant disease resistance genes in signal perception and transduction. Cell. PMID 8313464
- Loh YT et al. (1995) The disease-resistance gene Pto and the fenthion-sensitivity gene fen encode closely related functional protein kinases. Proc Natl Acad Sci U S A. PMID 7753781
- Legendre L et al. (1992) Evidence for participation of GTP-binding proteins in elicitation of the rapid oxidative burst in cultured soybean cells. J Biol Chem. PMID 1400332